Curated chemical-gene interactions, Comparative Toxicogenomics Database
Organism: Rattus norvegicus

The compound analog results in decreased activity of protein:
- Ace (PMID 27428043)

The compound analog results in decreased expression of protein modified form:
- Agt (PMID 27428043)

The compound analog results in increased cleavage of protein modified form:
- Agt (PMID 27428043)

Interactions in context:
- [the compound analog results in increased cleavage of AGT protein modified form] which results in increased abundance of angiotensin I (1-7) (PMID 27428043)

Effects on cell and tissue processes:
- [Cyclosporine results in increased epoxygenase P450 pathway] which results in increased chemical synthesis of the compound, in Kidney (PMID 28899749)
- Nifedipine promotes the reaction [[Cyclosporine results in increased epoxygenase P450 pathway] which results in increased chemical synthesis of the compound], in Kidney (PMID 28899749)
- [Nifedipine results in increased epoxygenase P450 pathway] which results in increased chemical synthesis of the compound, in Kidney (PMID 28899749)
- [N-methylsulfonyl-6-(2-propargyloxyphenyl)hexanamide results in decreased epoxygenase P450 pathway] which results in decreased chemical synthesis of the compound, in Kidney, Blood Vessels (PMID 28899749)
- Verapamil inhibits the reaction [[Cyclosporine results in increased epoxygenase P450 pathway] which results in increased chemical synthesis of the compound], in Kidney (PMID 28899749)
- [Verapamil results in increased epoxygenase P450 pathway] which results in increased chemical synthesis of the compound, in Kidney (PMID 28899749)
- the compound inhibits the reaction [Amiodarone results in increased negative regulation of mitochondrial ATP synthesis coupled electron transport], in Myocytes, Cardiac, Cell Line, Mitochondria (PMID 29385569)
- the compound inhibits the reaction [desethylamiodarone results in increased negative regulation of mitochondrial ATP synthesis coupled electron transport], in Myocytes, Cardiac, Cell Line, Mitochondria (PMID 29385569)
- the compound inhibits the reaction [Dronedarone results in increased negative regulation of mitochondrial ATP synthesis coupled electron transport], in Myocytes, Cardiac, Cell Line, Mitochondria (PMID 29385569)
- the compound inhibits the reaction [N-desbutyldronedarone results in increased negative regulation of mitochondrial ATP synthesis coupled electron transport], in Myocytes, Cardiac, Cell Line, Mitochondria (PMID 29385569)
- the compound inhibits the reaction [Amiodarone results in increased negative regulation of mitochondrial membrane potential], in Myocytes, Cardiac, Cell Line, Mitochondria (PMID 29385569)
- the compound inhibits the reaction [desethylamiodarone results in increased negative regulation of mitochondrial membrane potential], in Myocytes, Cardiac, Cell Line, Mitochondria (PMID 29385569)
- the compound inhibits the reaction [Dronedarone results in increased negative regulation of mitochondrial membrane potential], in Myocytes, Cardiac, Cell Line, Mitochondria (PMID 29385569)
- the compound inhibits the reaction [N-desbutyldronedarone results in increased negative regulation of mitochondrial membrane potential], in Myocytes, Cardiac, Cell Line, Mitochondria (PMID 29385569)
- 5-hydroxydecanoic acid inhibits the reaction [the compound inhibits the reaction [Amiodarone results in increased negative regulation of mitochondrial membrane potential]], in Myocytes, Cardiac, Cell Line, Mitochondria (PMID 29385569)
- 5-hydroxydecanoic acid inhibits the reaction [the compound inhibits the reaction [desethylamiodarone results in increased negative regulation of mitochondrial membrane potential]], in Myocytes, Cardiac, Cell Line, Mitochondria (PMID 29385569)
- 5-hydroxydecanoic acid inhibits the reaction [the compound inhibits the reaction [Dronedarone results in increased negative regulation of mitochondrial membrane potential]], in Myocytes, Cardiac, Cell Line, Mitochondria (PMID 29385569)
- 5-hydroxydecanoic acid inhibits the reaction [the compound inhibits the reaction [N-desbutyldronedarone results in increased negative regulation of mitochondrial membrane potential]], in Myocytes, Cardiac, Cell Line, Mitochondria (PMID 29385569)
- the compound results in increased negative regulation of vasoconstriction, in Arteries (PMID 21398593)
- the compound analog results in increased positive regulation of blood circulation, in Kidney (PMID 27428043)
- the compound analog results in increased positive regulation of glomerular filtration, in Kidney (PMID 27428043)
- the compound analog results in increased positive regulation of renal sodium excretion, in Urine (PMID 27428043)
- the compound inhibits the reaction [Phenylephrine results in increased positive regulation of vasoconstriction], in Kidney, Blood Vessels (PMID 28899749)
- the compound results in increased vasodilation, in Kidney, Blood Vessels (PMID 28899749)
- Cyclosporine inhibits the reaction [[Enzyme Inhibitors co-treated with Diclofenac] inhibits the reaction [the compound results in increased vasodilation]], in Kidney, Blood Vessels (PMID 28899749)
- Cyclosporine promotes the reaction [the compound results in increased vasodilation], in Kidney, Blood Vessels (PMID 28899749)
- [Enzyme Inhibitors co-treated with Diclofenac] inhibits the reaction [the compound results in increased vasodilation], in Kidney, Blood Vessels (PMID 28899749)

Compound: 14,15-epoxy-5,8,11-eicosatrienoic acid (MeSH C046782)
